Organism: Homo sapiens

Regulation collected from pathway and interaction resources:
PRKACA (cAMP-dependent protein kinase catalytic subunit alpha) acts on [this gene product] [PhosphoSite, iPTMnet, phosphoELM; PMID 11359875, 12185072, 15096628, 20937381]
Signalling regulators without a cited paper, each acts on [this gene product]: PRKX, PRKY [PhosphoSite, phosphoELM]
HNF1A (Hepatocyte nuclear factor 1-alpha) induces transcription of [this gene product] [ExTRI, GEREDB, NTNU.Curated, ORegAnno, PAZAR, DoRothEA confidence D; PMID 11762195, 20943816, 15933209]
CREB1 (Cyclic AMP-responsive element-binding protein 1) induces transcription of [this gene product] [ExTRI, NTNU.Curated; PMID 11762195]
Phosphorylation at Ser16 by PRKACA [PhosphoSite, phosphoELM]; PRKX [PhosphoSite, phosphoELM]; PRKY [PhosphoSite, phosphoELM]
Binding partners, no direction known: [this gene product] [BioGRID, HINT, HPRD, Lit-BM-17; PMID 11461190, 9642259, 27049649, 31076506, 31118288]

Intercellular roles and location: intracellular, receptor

Target: PAH
Identifier: P00439
Protein name: Phenylalanine-4-hydroxylase